c
Organism: Homo sapiens
Source: TFcensus, tfcensus class

Members (176):
AFF1, AFF4, AHCTF1, AKNA, ANKZF1, AP5Z1, ATOH8, ATXN7, BHLHA9, BOLA1, BOLA2, BOLA3, BSX, CARHSP1, CENPT, CERS6, CHAMP1, CPXCR1, CRAMP1, CREBRF, DNAAF9, DNAJC2, DNAJC21, E2F7, E2F8, FERD3L, FEZF1, FEZF2, FOXI2, FOXK1, GATAD1, HELT, HES3, HMGA1, HMX2, ID4, KIAA1549, KMT2A, KMT2B, KMT2D, KRBOX5, MATR3, MBNL3, MESP1, MIS18BP1, MSGN1, MYPOP, MYRF, MYSM1, NCOA1
NCOA3, NEUROG2, NFXL1, NKX6-3, NOC3L, NOC4L, NPAS3, OVOL3, PLEK, POU5F1B, RC3H2, SCAPER, SETBP1, SLC30A9, SOHLH2, SP100, TADA2B, TAX1BP1, TCF23, TCF24, TERF1, TERF2, THAP1, THAP10, THAP11, THAP12, THAP2, THAP3, THAP4, THAP5, THAP6, THAP7, THAP8, THAP9, TOX2, TOX3, TOX4, TUT4, TUT7, UNKL, USF3, WDHD1, YEATS2, ZBED2, ZBED3, ZC3H11A, ZC3H11B, ZC3H11C, ZC3H15, ZC3H3
ZFP92, ZFYVE26, ZMAT2, ZMAT4, ZNF106, ZNF316, ZNF321P, ZNF346, ZNF355P, ZNF362, ZNF367, ZNF385C, ZNF391, ZNF428, ZNF429, ZNF487, ZNF506, ZNF518B, ZNF534, ZNF594, ZNF598, ZNF676, ZNF705B, ZNF716, ZNF717, ZNF724, ZNF732, ZNF763, ZNF764, ZNF766, ZNF768, ZNF770, ZNF772, ZNF773, ZNF774, ZNF775, ZNF776, ZNF778, ZNF780A, ZNF780B, ZNF781, ZNF782, ZNF784, ZNF786, ZNF787, ZNF788P, ZNF789, ZNF790, ZNF791, ZNF792
ZNF793, ZNF799, ZNF800, ZNF804A, ZNF804B, ZNF808, ZNF816, ZNF821, ZNF827, ZNF829, ZNF831, ZNF833P, ZNF835, ZNF836, ZNF837, ZNF841, ZNF843, ZNF845, ZNF846, ZNF852, ZNF860, ZNF98, ZSCAN30, ZSCAN5B, ZSCAN5C, ZUP1